Reaction: kanosamine (MNXM1370350) + ATP (MNXM3) = ADP (MNXM40333) + Kanosamine 6-phosphate (MNXM5802)
Mass and charge balanced.
Compounds:
- kanosamine (MNXM1370350; chebi:72732), C6H14NO5, charge 1, SMILES [NH3+][C@H]1[C@H](O)[C@@H](CO)OC(O)[C@@H]1O
- ATP (MNXM3; chebi:30616), C10H12N5O13P3, charge -4, SMILES NC1=NC=NC2=C1N=CN2[C@@H]1O[C@H](COP(=O)([O-])OP(=O)([O-])OP(=O)([O-])[O-])[C@@H](O)[C@H]1O
- ADP (MNXM40333; chebi:456216), C10H12N5O10P2, charge -3, SMILES NC1=NC=NC2=C1N=CN2[C@@H]1O[C@H](COP(=O)([O-])OP(=O)([O-])[O-])[C@@H](O)[C@H]1O
- Kanosamine 6-phosphate (MNXM5802; sabiorkM:14247), C6H14NO8P, charge 0, SMILES N[C@@H]1[C@@H](O)[C@H](O)O[C@H](COP(=O)(O)O)[C@H]1O

The same reaction in each source database:
- KEGG: ATP + Kanosamine <=> ADP + Kanosamine 6-phosphate
- MetaCyc: kanosamine + ATP => H+ + D-kanosamine 6-phosphate + ADP
- Rhea: kanosamine + ATP = D-kanosamine 6-phosphate + ADP + H(+)
- ModelSEED: ATP + Kanosamine = ADP + H+ + Kanosamine 6-phosphate

Names: ATP:kanosamine 6-phosphotransferase; kanosamine kinase
EC numbers: 2.7.1.179 (kanosamine kinase)
Source identifiers: KEGG R06588, MetaCyc RXN-9581, Rhea 35751, ModelSEED rxn39734
MetaNetX MNXR110374
